Secondary metabolite biosynthesis in Botrytis cinerea (Noble rot fungus) (Botryotinia fuckeliana)

Class: Secondary metabolite biosynthesis

Member: Cytochrome P450 monooxygenase BOT1, gene BOT1, UniProt Q6WP49, EC 1.-.-.-
  Cofactors: heme
  Location: Membrane; Single-pass membrane protein
  Function: Cytochrome P450 monooxygenase; part of the gene cluster that mediates the biosynthesis of botrydial (PubMed:14651630, PubMed:15986930). Botrydial is necessary for colonization of plant tissue by the T4 strain (PubMed:19035644). It is a strain-dependent virulence factor since highly aggressive strains like SAS56 or B05 still retain substantial virulence when botrydial synthesis is impaired, since they produce also botcinic acid (PubMed:15986930). The first step of botrydial biosynthesis is performed by the sesquiterpene synthase BOT2 which catalyzes the cyclization of farnesyl diphosphate (FPP) to presilphiperfolan-8-beta-ol (PSP) (PubMed:19035644, PubMed:19476353). The cytochrome P450 monooxygenase BOT4 then catalyzes the hydroxylation at C-4 to give a probotryane intermediate (PubMed:27529428, PubMed:28617493). Acetylation of the hydroxyl at C-4 is carried out by the acetyltransferase BOT5, followed by the combined action of the P450 monooxygenases BOT3 and BOT1, to yield finally the glycol, via the regio- and stereospecific hydroxylations at C-10 and C-15 of the probotryane intermediates, respectively (PubMed:15986930, PubMed:27529428). The cleavage of the C10-C15 bond of probotryane skeleton is an intriguing and chemically important reaction, which could be mediated by some of the monooxygenases or by a combination of them (PubMed:27529428). It is possible that either BOT3 or BOT1 would oxidize either the 10- or the 15-hydroxy group to the hydroperoxide derivative, which would then undergo heterolytic fragmentation to give the dialdehyde botrydial (PubMed:27529428). Finally, the dehydrogenase BOT7 might be involved in the conversion of botrydial to dihydrobotrydial (PubMed:27721016).
  Evidence for the pathway: experimental (PMID:15986930)
Member: Presilphiperfolan-8-beta-ol synthase, gene BOT2, UniProt Q6WP50, EC 4.2.3.74
  (2E,6E)-farnesyl diphosphate + H2O = presilphiperfolan-8beta-ol + diphosphate [RHEA:27954] PMID:19035644, PMID:19476353
  Cofactors: Mg(2+)
  Evidence for the pathway: experimental (PMID:19035644, PMID:19476353)
Member: Cytochrome P450 monooxygenase BOT3, gene BOT3, UniProt Q6WP51, EC 1.-.-.-
  Cofactors: heme
  Location: Membrane; Multi-pass membrane protein
  Function: Cytochrome P450 monooxygenase; part of the gene cluster that mediates the biosynthesis of botrydial (PubMed:14651630, PubMed:19035644, PubMed:27529428). Botrydial is necessary for colonization of plant tissue by the T4 strain (PubMed:19035644). It is a strain-dependent virulence factor since highly aggressive strains like SAS56 or B05 still retain substantial virulence when botrydial synthesis is impaired, since they produce also botcinic acid (PubMed:15986930). The first step of botrydial biosynthesis is performed by the sesquiterpene synthase BOT2 which catalyzes the cyclization of farnesyl diphosphate (FPP) to presilphiperfolan-8-beta-ol (PSP) (PubMed:19035644, PubMed:19476353). The cytochrome P450 monooxygenase BOT4 then catalyzes the hydroxylation at C-4 to give a probotryane intermediate (PubMed:27529428, PubMed:28617493). Acetylation of the hydroxyl at C-4 is carried out by the acetyltransferase BOT5, followed by the combined action of the P450 monooxygenases BOT3 and BOT1, to yield finally the glycol, via the regio- and stereospecific hydroxylations at C-10 and C-15 of the probotryane intermediates, respectively (PubMed:15986930, PubMed:27529428). The cleavage of the C10-C15 bond of probotryane skeleton is an intriguing and chemically important reaction, which could be mediated by some of the monooxygenases or by a combination of them (PubMed:27529428). It is possible that either BOT3 or BOT1 would oxidize either the 10- or the 15-hydroxy group to the hydroperoxide derivative, which would then undergo heterolytic fragmentation to give the dialdehyde botrydial (PubMed:27529428). Finally, the dehydrogenase BOT7 might be involved in the conversion of botrydial to dihydrobotrydial (PubMed:27721016).
  Evidence for the pathway: experimental (PMID:27529428)
Member: Cytochrome P450 monooxygenase BOT4, gene BOT4, UniProt B2RML6, EC 1.-.-.-
  Cofactors: heme
  Location: Membrane; Single-pass membrane protein
  Function: Cytochrome P450 monooxygenase; part of the gene cluster that mediates the biosynthesis of botrydial (PubMed:14651630, PubMed:19476353, PubMed:27529428). Botrydial is necessary for colonization of plant tissue by the T4 strain (PubMed:19035644). It is a strain-dependent virulence factor since highly aggressive strains like SAS56 or B05 still retain substantial virulence when botrydial synthesis is impaired, since they produce also botcinic acid (PubMed:15986930). The first step of botrydial biosynthesis is performed by the sesquiterpene synthase BOT2 which catalyzes the cyclization of farnesyl diphosphate (FPP) to presilphiperfolan-8-beta-ol (PSP) (PubMed:19035644, PubMed:19476353). The cytochrome P450 monooxygenase BOT4 then catalyzes the hydroxylation at C-4 to give a probotryane intermediate (PubMed:27529428, PubMed:28617493). Acetylation of the hydroxyl at C-4 is carried out by the acetyltransferase BOT5, followed by the combined action of the P450 monooxygenases BOT3 and BOT1, to yield finally the glycol, via the regio- and stereospecific hydroxylations at C-10 and C-15 of the probotryane intermediates, respectively (PubMed:15986930, PubMed:27529428). The cleavage of the C10-C15 bond of probotryane skeleton is an intriguing and chemically important reaction, which could be mediated by some of the monooxygenases or by a combination of them (PubMed:27529428). It is possible that either BOT3 or BOT1 would oxidize either the 10- or the 15-hydroxy group to the hydroperoxide derivative, which would then undergo heterolytic fragmentation to give the dialdehyde botrydial (PubMed:27529428). Finally, the dehydrogenase BOT7 might be involved in the conversion of botrydial to dihydrobotrydial (PubMed:27721016).
  Evidence for the pathway: experimental (PMID:27529428, PMID:28617493)
Member: Acetyltransferase BOT5, gene BOT5, UniProt B2RML5, EC 2.3.1.-
  Function: Acetyltransferase; part of the gene cluster that mediates the biosynthesis of botrydial (PubMed:14651630, PubMed:19035644, PubMed:27529428). Botrydial is necessary for colonization of plant tissue by the T4 strain (PubMed:19035644). It is a strain-dependent virulence factor since highly aggressive strains like SAS56 or B05 still retain substantial virulence when botrydial synthesis is impaired, since they produce also botcinic acid (PubMed:15986930). The first step of botrydial biosynthesis is performed by the sesquiterpene synthase BOT2 which catalyzes the cyclization of farnesyl diphosphate (FPP) to presilphiperfolan-8-beta-ol (PSP) (PubMed:19035644, PubMed:19476353). The cytochrome P450 monooxygenase BOT4 then catalyzes the hydroxylation at C-4 to give a probotryane intermediate (PubMed:27529428, PubMed:28617493). Acetylation of the hydroxyl at C-4 is carried out by the acetyltransferase BOT5, followed by the combined action of the P450 monooxygenases BOT3 and BOT1, to yield finally the glycol, via the regio- and stereospecific hydroxylations at C-10 and C-15 of the probotryane intermediates, respectively (PubMed:15986930, PubMed:27529428). The cleavage of the C10-C15 bond of probotryane skeleton is an intriguing and chemically important reaction, which could be mediated by some of the monooxygenases or by a combination of them (PubMed:27529428). It is possible that either BOT3 or BOT1 would oxidize either the 10- or the 15-hydroxy group to the hydroperoxide derivative, which would then undergo heterolytic fragmentation to give the dialdehyde botrydial (PubMed:27529428). Finally, the dehydrogenase BOT7 might be involved in the conversion of botrydial to dihydrobotrydial (PubMed:27721016).
  Evidence for the pathway: curator inference (PMID:27529428)
